Sphingolipid metabolism in Bacteroides ovatus (strain ATCC 8483 / DSM 1896 / JCM 5824 / BCRC 10623 / CCUG 4943 / NCTC 11153)

Class: Lipid metabolism

Member: Serine palmitoyltransferase, gene spt, UniProt A7LXM2, EC 2.3.1.50
  L-serine + hexadecanoyl-CoA + H(+) => 3-oxosphinganine + CO2 + CoA [RHEA:14761]
  Cofactors: pyridoxal 5'-phosphate
  Evidence for the pathway: curator inference
